Ortholog: peroxisome proliferator-activated receptor gamma coactivator-related protein 1
KEGG ortholog K17963
Symbol: PPRC1, PRC

Functional classification
* KEGG Orthology (KO) > Brite Hierarchies > Protein families: genetic information processing > Mitochondrial biogenesis
* Mitochondrial biogenesis > Mitochondrial quality control factors > Regulator of mitochondrial biogenesis > Coactivators

Genes in model organisms
* Homo sapiens (human): PPRC1
* Mus musculus (house mouse): Pprc1
* Rattus norvegicus (rat): Pprc1
* Danio rerio (zebrafish): pprc1

References
* Scarpulla RC. Metabolic control of mitochondrial biogenesis through the PGC-1 family regulatory network. Biochim Biophys Acta 1813:1269-78 (2011) doi:10.1016/j.bbamcr.2010.09.019
* Vercauteren K et al. PGC-1-related coactivator: immediate early expression and characterization of a CREB/NRF-1 binding domain associated with cytochrome c promoter occupancy and respiratory growth. Mol Cell Biol 26:7409-19 (2006) doi:10.1128/MCB.00585-06
